Pathway figure: TSHR mediated signaling induced OF proliferation through Akt signaling and induction of miR-146a and miR-155
Paper: TSHR Signaling Stimulates Proliferation Through PI3K/Akt and Induction of miR-146a and miR-155 in Thyroid Eye Disease Orbital Fibroblasts. Collynn F. Woeller, et al. Invest Ophthalmol Vis Sci. 2019 Oct;60(13):4336-4345. PMC6798326, F9
Text mining of the figure suggests these Homo sapiens genes: TSHR, PTEN, ZNRF3

Caption: TSHR mediated signaling induced OF proliferation through Akt signaling and induction of miR-146a and miR-155. The model shows that TSHR signaling promotes cell proliferation in TED through multiple pathways. The TSHR canonical ligand, TSH or stimulatory anti-TSHR antibodies (as detected in the majority of TED patients) signal through the receptor and activate downstream G protein signaling inducing both PIP3 and cAMP secondary messengers. PIP3 activates the canonical PI3K/Akt pathway resulting in phosphorylation of Akt and subsequent cellular proliferation pathways (Akt phosphorylation can be blocked by the PI3K inhibitor, LY294002). TSHR signaling also upregulates expression of inflammatory cytokines and the inflammation related miRNAs, miR-146a and miR-155. These miRNAs in turn regulate cell proliferation inhibitors including PTEN and ZNRF3. The resultant downregulation of these target genes leads to an enhanced proliferative response, which is a major pathophysiological response observed in TED.
